programmed cell death 1 ligand 2
KEGG ortholog K06708
Symbol: PDCD1LG2, CD273

Pathways:
  Cell adhesion molecules (map04514)

Functional classification:
  KEGG Orthology (KO) > Brite Hierarchies > Protein families: signaling and cellular processes > CD molecules
  CD molecules > Proteins

Genes in model organisms:
  Homo sapiens (human): PDCD1LG2
  Mus musculus (house mouse): Pdcd1lg2
  Rattus norvegicus (rat): Pdcd1lg2

References:
  Tseng SY et al. B7-DC, a new dendritic cell molecule with potent costimulatory properties for T cells. J Exp Med 193:839-46 (2001) doi:10.1084/jem.193.7.839
  Keir ME et al. PD-1 and its ligands in tolerance and immunity. Annu Rev Immunol 26:677-704 (2008) doi:10.1146/annurev.immunol.26.021607.090331
